MNXR182732: TrnRxn_cpd29628

Reaction: zinc dichloride [side 1] = zinc dichloride [side 2]
Mass and charge balanced. Transport between compartments.
Compounds:
- zinc dichloride (MNXM162203; chebi:49976), Cl2Zn, charge 0, SMILES [Cl-].[Cl-].[Zn+2]

The same reaction in each source database:
- ModelSEED rxn39124 (TrnRxn_cpd29628): ZnCl2 [inside] = ZnCl2 [outside]
